tabun
Rattus norvegicus, Comparative Toxicogenomics Database, MeSH C009374

Tabun results in decreased activity of protein:
- Ache (PMID 16092078)

Interactions in context:
- 1,4-bis(4-hydroxyiminomethylpyridinium)butane dibromide inhibits the reaction [tabun results in decreased activity of ACHE protein] (PMID 16092078, 23220589)
- 1-(4-carbamoylpyridinium)-4-(4-hydroxyiminomethylpyridinium)but-2-ene inhibits the reaction [tabun results in decreased activity of ACHE protein] (PMID 19746406)
- 1-(4-hydroxyiminomethylpyridinium)-3-(carbamoylpyridinium) propane dibromide inhibits the reaction [tabun results in decreased activity of ACHE protein] (PMID 23220589)
- 1-(4-hydroxyiminomethylpyridinium)-4-(4-carbamoylpyridinium)butane inhibits the reaction [tabun results in decreased activity of ACHE protein] (PMID 23220589)
- asoxime chloride inhibits the reaction [tabun results in decreased activity of ACHE protein] (PMID 19746406)
- asoxime chloride results in decreased susceptibility to [tabun results in decreased activity of ACHE protein] (PMID 20167212)
- K075 compound inhibits the reaction [tabun results in decreased activity of ACHE protein] (PMID 16092078)
- Obidoxime Chloride inhibits the reaction [tabun results in decreased activity of ACHE protein] (PMID 18547554, 19746406, 23220589)
- [Trimedoxime co-treated with asoxime chloride] results in decreased susceptibility to [tabun results in decreased activity of ACHE protein] (PMID 20167212)
- Trimedoxime inhibits the reaction [tabun results in decreased activity of ACHE protein] (PMID 16092078, 23220589)
- Trimedoxime results in decreased susceptibility to [tabun results in decreased activity of ACHE protein] (PMID 20167212)
